Operon: istR-2
Organism: Escherichia coli K-12 MG1655
Source: RegulonDB 14.5
Location: 3853118-3853257, reverse strand
Promoter sequences: the transcription start is the capital letter

Genes in order:
1. istR (b4616): small RNA IstR-2|small regulatory RNA IstR-1

Transcription units:
- istR, from promoter istR-2p (sigma70), start 0 from istR, sequence actgtataaataaacagtaatatttggacaaaacgcaaactgtgatcgatactcaactatGcactaaatacgtcaaaattc; ends at a mapped terminator. Strong evidence, PMID 15620655.
- istR, from promoter istR-1p (sigma70), start 65 from istR, sequence aaatacgtcaaaattcgtgccgaaattgcgcgttctgcgcggaacacgtatactttcagtGttgacataatacagtgtgct; ends at a mapped terminator. Strong evidence, PMID 15620655.
